A compound

[Properties]
Formula: C17H18N5O6S2. Na
Exact mass: 475.0596
Mol weight: 475.4745

Name of this compound: Cefovecin sodium
KEGG compound C13142

[Comment]
Same as: D01681

[Cross-references]
CAS: 141195-77-9
PubChem: 585206
ChEBI: 31375
NIKKAJI: J1.797.497A
